iSBO_1134: tRNA Charging
Organism: Shigella boydii Sb227
22 reactions and 23 genes.

1. Alanyl-tRNA synthetase, EC 6.1.1.7
   L-Alanine + ATP + TRNA(Ala) => L-Alanyl-tRNA(Ala) + AMP + Diphosphate  (cytosol)
   Genes: alaS [SBO_2821]

2. Arginyl-tRNA synthetase, EC 6.1.1.19
   L-Arginine + ATP + TRNA(Arg) => AMP + L-Arginyl-tRNA(Arg) + Diphosphate  (cytosol)
   Genes: argS [SBO_1124]

3. Asparaginyl-tRNA synthetase, EC 6.1.1.22
   L-Asparagine + ATP + TRNA Asn => AMP + L-Asparaginyl-tRNA(Asn) + Diphosphate  (cytosol)
   Genes: asnS [SBO_2221]

4. Aspartyl-tRNA synthetase, EC 6.1.1.12, 6.1.1.23
   L-Aspartate + ATP + TRNA(Asp) => AMP + L-Aspartyl-tRNA(Asp) + Diphosphate  (cytosol)
   Genes: aspS [SBO_1189]

5. Cysteinyl-tRNA synthetase, EC 6.1.1.16, 6.1.1.15
   ATP + L-Cysteine + TRNA(Cys) => AMP + L-Cysteinyl-tRNA(Cys) + Diphosphate  (cytosol)
   Genes: cysS [SBO_0417]

6. Glutaminyl-tRNA synthetase, EC 6.1.1.18
   ATP + L-Glutamine + TRNA(Gln) => AMP + L-Glutaminyl-tRNA(Gln) + Diphosphate  (cytosol)
   Genes: glnS [SBO_0542]

7. Glycyl-tRNA synthetase, EC 6.1.1.14
   ATP + Glycine + TRNA(Gly) => AMP + Glycyl-tRNA(Gly) + Diphosphate  (cytosol)
   Genes: glyS [SBO_3564] and glyQ [SBO_3565]

8. Isoleucyl-tRNA synthetase, EC 6.1.1.5
   ATP + L-Isoleucine + TRNA(Ile) => AMP + L-Isoleucyl-tRNA(Ile) + Diphosphate  (cytosol)
   Genes: ileS [SBO_0025]

9. Leucyl-tRNA synthetase, EC 6.1.1.4
   ATP + L-Leucine + TRNA(Leu) => AMP + L-Leucyl-tRNA(Leu) + Diphosphate  (cytosol)
   Genes: leuS [SBO_0506]

10. Lysyl-tRNA synthetase, EC 6.1.1.6
   ATP + L-Lysine + TRNA(Lys) => AMP + L-Lysine-tRNA (Lys) + Diphosphate  (cytosol)
   Genes: lysS [SBO_3102]

11. Histidyl-tRNA synthetase, EC 6.1.1.21
   ATP + L-Histidine + TRNA(His) => AMP + L-Histidyl-tRNA(His) + Diphosphate  (cytosol)
   Genes: hisS [SBO_2538]

12. Methionyl-tRNA synthetase, EC 6.1.1.10
   ATP + L-Methionine + TRNA(Met) => AMP + L-Methionyl-tRNA (Met) + Diphosphate  (cytosol)
   Genes: metG [SBO_0929]

13. Methionyl-tRNA formyltransferase, EC 2.1.2.9
   10-Formyltetrahydrofolate + L-Methionyl-tRNA (Met) => N-Formylmethionyl-tRNA + H+ + 5,6,7,8-Tetrahydrofolate  (cytosol)
   Genes: fmt [SBO_3281]

14. Phenylalanyl-tRNA synthetase, EC 6.1.1.20
   ATP + L-Phenylalanine + TRNA(Phe) => AMP + L-Phenylalanyl-tRNA(Phe) + Diphosphate  (cytosol)
   Genes: pheT [SBO_1380] and pheS [SBO_1379]

15. Prolyl-tRNA synthetase, EC 6.1.1.15
   ATP + L-Proline + TRNA(Pro) => AMP + Diphosphate + L-Prolyl-tRNA(Pro)  (cytosol)
   Genes: proS [SBO_0183]

16. Seryl-tRNA synthetase, EC 6.1.1.11
   ATP + L-Serine + TRNA(Ser) => AMP + Diphosphate + L-Seryl-tRNA(Ser)  (cytosol)
   Genes: serS [SBO_0826]

17. Seryl-tRNA synthetase (selenocystein), EC 6.1.1.11
   ATP + L-Serine + TRNA(SeCys) => AMP + Diphosphate + L-Seryl-tRNA(Sec)  (cytosol)
   Genes: serS [SBO_0826]

18. Selenocysteine synthase, EC 2.9.1.1
   Selenophosphate + L-Seryl-tRNA(Sec) => H+ + Phosphate + L-Selenocysteinyl-tRNA(Sec)  (cytosol)
   Genes: selA [SBO_3591]

19. Threonyl-tRNA synthetase, EC 6.1.1.3
   ATP + L-Threonine + TRNA(Thr) => AMP + Diphosphate + L-Threonyl-tRNA(Thr)  (cytosol)
   Genes: thrS [SBO_1375]

20. Tryptophanyl-tRNA synthetase, EC 6.1.1.2
   ATP + TRNA(Trp) + L-Tryptophan => AMP + Diphosphate + L-Tryptophanyl-tRNA(Trp)  (cytosol)
   Genes: trpS [SBO_3371]

21. Tyrosyl-tRNA synthetase, EC 6.1.1.1
   ATP + TRNA(Tyr) + L-Tyrosine => AMP + Diphosphate + L-Tyrosyl-tRNA(Tyr)  (cytosol)
   Genes: tyrS [SBO_1497]

22. Valyl-tRNA synthetase, EC 6.1.1.9
   ATP + TRNA(Val) + L-Valine => AMP + Diphosphate + L-Valyl-tRNA(Val)  (cytosol)
   Genes: valS [SBO_4182]

Genes: alaS, argS, asnS, aspS, cysS, fmt, glnS, glyS, glyQ, ileS, leuS, lysS, hisS, metG, pheT, pheS, proS, selA, serS, thrS, trpS, tyrS, valS